RNF6: innate immunity interactions
Curated in InnateDB. Organism: Homo sapiens.

- NME2 physically associates with RNF6 promoter (physical association; RNF6 DNA). chromatin immunoprecipitation assay, epithelial cell of lung, lung adenocarcinoma cell line, PMID 25249619